A pathway in Homo sapiens.

Steps of the pathway:
- IL20RB:IL20RA complex binds JAK2
- IL20RB:IL20RA complex binds JAK1
- IL20RB:IL20RA complex binds TYK2
- IFNAR1:IFNAR2 complex binds JAK1
- IFNAR1:IFNAR2 complex binds TYK2
- CSF2RB:IL3RA complex binds JAK2
- IL2RA:IL2RB:IL2RG complex binds JAK1
- IL2RA:IL2RB:IL2RG complex binds JAK3
- IL7R:IL2RG complex binds JAK1
- IL7R:IL2RG complex binds JAK3
- EGFR binds JAK1
- EGFR binds JAK2
- EGFR binds SRC
- IFNGR1:IFNGR2 complex binds JAK2
- IFNGR1:IFNGR2 complex binds JAK1
- IFNGR1:IFNGR2 complex binds TYK2
- IL22RA1:IL10RB complex binds JAK2
- IL22RA1:IL10RB complex binds JAK1
- IL22RA1:IL10RB complex binds TYK2
- 2xGHR complex binds TYK2
- 2xGHR complex binds JAK2
- 2xPDGFRA complex binds JAK1
- 2xPDGFRA complex binds JAK2
- 2xPDGFRA complex binds SRC
- IL6ST binds TYK2
- IL6ST binds JAK1
- IL6ST binds JAK2
- IL15RA:IL2RB:IL2RG complex binds JAK1
- IL15RA:IL2RB:IL2RG complex binds JAK3
- 2xIL10RA:2xIL10RB complex binds JAK2
- 2xIL10RA:2xIL10RB complex binds JAK1
- 2xIL10RA:2xIL10RB complex binds TYK2
- IL22RA1:IL20RB complex binds JAK2
- IL22RA1:IL20RB complex binds JAK1
- IL22RA1:IL20RB complex binds TYK2
- IL9R:IL2RG complex binds JAK1
- IL9R:IL2RG complex binds JAK3
- 2xMPL complex binds TYK2
- 2xMPL complex binds JAK2
- PDGFRA:PDGFRB complex binds JAK1
- PDGFRA:PDGFRB complex binds JAK2
- PDGFRA:PDGFRB complex binds SRC
- CSF2RA:CSF2RB complex binds JAK2
- (AGTR1, F2RL3, F2RL2, AGTR2, F2R) binds JAK2
- IFNLR1:IL10RB complex binds JAK2
- IFNLR1:IL10RB complex binds JAK1
- IFNLR1:IL10RB complex binds TYK2
- 2xCSF3R complex binds TYK2
- 2xCSF3R complex binds JAK2
- IL21R:IL2RG complex binds JAK1
- IL21R:IL2RG complex binds JAK3
- 2xPDGFRB complex binds JAK1
- 2xPDGFRB complex binds JAK2
- 2xPDGFRB complex binds SRC
- STAT3 modifies STAT3 {P} (stimulated by TYK2, JAK1, JAK2, JAK3, SRC)
- STAT3 {P} leads to 2xSTAT3 {P} complex (bound by STAT3 {P})
- 2xSTAT3 {P} complex modifies 2xSTAT3 {P} complex (stimulated by (MAPK1, MAPK14, MAPK15, MAPK12, MAPK9, MAPK8, MAPK7, MAPK6, MAPK3, MAPK11, MAPK10, MAPK13, MAPK4), MLST8:MTOR:AKT1S1:RPTOR:DEPTOR complex, MAPKAP1:MLST8:RICTOR:MTOR complex, PRKCB)
- 2xSTAT3 {P} complex leads to 2xSTAT3 {P} complex (dashed line; Translocation)
- 2xSTAT3 {P} complex modifies 2xSTAT3 {P} complex (stimulated by TRIM28 [nucleus])
- 2xSTAT3 {P} complex modifies STAT3 {P, M}:STAT3 {M, P} complex (stimulated by SETD7 [nucleus])
- 2xSTAT3 {P} complex modifies 2xSTAT3 {P, A} complex (stimulated by CREBBP [nucleus])
- 2xSTAT3 {P} complex modifies 2xSTAT3 {P, M} complex (stimulated by SETD7 [nucleus])
- 2xSTAT3 {P} complex modifies 2xSTAT3 {A, P} complex (stimulated by CREBBP [nucleus])
- placeholder miR-19a inhibits SOCS3
- SOCS3 inhibits TYK2
- SOCS3 inhibits JAK1
- SOCS3 inhibits JAK2
- placeholder miR-135a-5p miR-17-5p miR-29b miR-124 miR-519a inhibits PTPRD
- placeholder miR-135a-5p miR-17-5p miR-29b miR-124 miR-519a inhibits STAT3
- STAT3 inhibits STMN1
- placeholder miR-7a leads to SOCS3
- placeholder miR-7a inhibits STAT3
- STAT3 modifies STAT3 {P} (stimulated by MLST8:MTOR:AKT1S1:RPTOR:DEPTOR complex, (MAPK1, MAPK14, MAPK15, MAPK12, MAPK9, MAPK8, MAPK7, MAPK6, MAPK3, MAPK11, MAPK10, MAPK13, MAPK4), PRKCB, MAPKAP1:MLST8:RICTOR:MTOR complex)
- STAT3 {P} leads to mitochondria (dashed line; Translocation)
- STAT3 {P} modifies STAT3 (stimulated by (DUSP2, PTPRC, PTPRT, PTPRD))
- PIAS3 [nucleus] inhibits 2xSTAT3 {P} complex
- PIAS3 [nucleus] inhibits 2xSTAT3 {P, M} complex
- PIAS3 [nucleus] inhibits STAT3 {P, M}:STAT3 {M, P} complex
- PIAS3 [nucleus] inhibits 2xSTAT3 {A, P} complex
- PIAS3 [nucleus] inhibits 2xSTAT3 {P, A} complex

Also drawn, without a connecting line: IL5RA:CSF2RB complex

Gene products (78): DUSP2, GHR, IFNAR1, IL2RA, IL7R, PTPRC, MAPK1, CSF2RB, SOCS3, IFNGR1, MAPKAP1, MAPK14, CREBBP, SRC, MAPK15, PDGFRB, MAPK12, OSMR, SETD7, IL10RA, MAPK9, IL2RB, TRIM28, IL20RB, IL2RG, JAK2, CSF2RA, PDGFRA, CSF3R, AGTR1, IL12RB2, MAPK8, IL15RA, IL10RB, EGFR, MLST8, F2RL3, F2RL2, STAT3, MAPK7, IL22RA1, IFNLR1, MTOR, MAPK6, IL3RA, LIFR, CTF1, AGTR2, IL20RA, IL6R, AKT1S1, MPL, RICTOR, PTPRT, IL6ST, STMN1, IL27RA, PRKCB, IL21R, RPTOR, MAPK3, IFNGR2, PTPRD, F2R, MAPK11, MAPK10, DEPTOR, PIAS3, MAPK13, IL9R, IFNAR2, IL11RA, CNTFR, IL5RA, MAPK4, JAK1, TYK2, JAK3

This is the pathway: Regulatory circuits of STAT3 signaling
Organism: Homo sapiens. WikiPathways WP4538.
Classified as: Jak-Stat signaling pathway; regulatory pathway

STAT3 activation works through phosphorylation on at tyrosine 705 by a variety of adaptor kinases (JAK1, JAK2, JAK3, TYK2, SRC), resulting in dimers of STAT3 that translocates into the nucleus. Those adaptor kinases can be activated by a variety of receptors in response to cytokines or growth factors. Besides, an additional phosphate group can be added at serine 727 on each STAT3 (by MAPKs, mTOR, PKC), which enhances the transcriptional activity of STAT3 or directs STAT3 towards the mitochondria. Inside the nucleus, the STAT3 dimers are regulated by a variety of modifying factors, such as acetylation at lysine 685 by histone acetyltransferases, methylation at lysine 140 by histone methyltransferases to favor or impair STAT3 transcriptional activity, respectively. Other regulators of STAT3 include phosphatases (such as PTPRD, SOCS3, TRIM28, PIAS3) and miRNAs.

Diagram labels: Type II receptors; Receptors with shared Bc (CSF2RB)-subunit; Receptors with shared yc (IL2RG)-subunit; Receptor tyrosine kinases; Homodimeric cytokine receptors; Receptors with shared GP130 (IL6ST) subunit; G-protein coupled receptors; dephosphorylation; phosphorilation; Translocation; Nucleus; dephosphorilation; methylation; acetylation
Notes on components:
- EGFR: GM-CSFR(homodimericIL-20R,IL-22R,EGFR,PDGFR
- IL27RA: IL-27R,IL-35R,IL-21R(sharedsubunit)
- CNTFR: CNTFR,CT-1R,ycsubunit)
References:
- Roca Suarez AA et al. (2018) Viral manipulation of STAT3: Evade, exploit, and injure. PLoS Pathog. PMID 29543893